# 4-hydroxybutanoate:NAD+ oxidoreductase
KEGG reaction R01644

Equation:
4-Hydroxybutanoic acid + NAD+ <=> Succinate semialdehyde + NADH + H+

Compounds:
- NAD+ (C00003, C21H28N7O14P2)
- NADH (C00004, C21H29N7O14P2)
- H+ (C00080, H)
- Succinate semialdehyde (C00232, C4H6O3)
- 4-Hydroxybutanoic acid (C00989, C4H8O3)

Substrate-product pairs:
- NAD+ / NADH (RC00001)
- Succinate semialdehyde / 4-Hydroxybutanoic acid (RC00087)

Pathways:
- Butanoate metabolism (map00650)
- Metabolic pathways (map01100)
- Carbon metabolism (map01200)

Enzymes:
- 4-hydroxybutyrate dehydrogenase (EC 1.1.1.61)

Orthologs:
- 4-hydroxybutyrate dehydrogenase (gbd, K00043)
- 4-hydroxybutyrate dehydrogenase / sulfolactaldehyde 3-reductase (yihU, K08318): E. coli yihU
- 4-hydroxybutyrate dehydrogenase (4hbD, abfH, K18120)

Cross-references:
- RHEA: 23951
